EC 3.8.1.5: haloalkane dehalogenase (BRENDA) (part 2 of 9)
Reaction: 1-Haloalkane + H2O = a primary alcohol + halide

Protein in Xanthobacter autotrophicus: GJ10 [Keuning 1985, Verschueren 1993a, Verschueren 1993b, Verschueren 1993c, Prince 1994, Schanstra 1996, Pries 1995, Schindler 1999]; studied in [Franken 1991, Rozeboom 1988, Damborsky 1997, Torz 2006, Erable 2005a, Westerbeek 2012]; dhlA (P22643) (GJ10) [Krooshof 1998, Damborsky 1999, Lau 2000]; dhlA (P22643) [Pikkemaat 1999, Nam 2004, Soriano 2005, Silberstein 2007, Chovancova 2007, Murugan 2009, Mena-Benitez 2008, Kokkonen 2018, Daud 2019]; dhlA (P22643) (enzyme DhlA) [Kmunicek 2001, Bohac 2002]; gene dhlA [Koudelakova 2011]; dhlA (P22643) (gene dhlA) [Fibinger 2015, Nagata 2015]
Reaction and mechanism in Xanthobacter autotrophicus: 1-haloalkane + H2O = a primary alcohol + halide (two-step mechanism involving an ester intermediate covalently bound at Asp124, His 289 is important for hydrolysis) [Verschueren 1993c, Pries 1995]; 1-haloalkane + H2O = a primary alcohol + halide (GJ10, four-step reaction mechanism with covalent ester intermediate) [Schanstra 1996, Schindler 1999]; 1-haloalkane + H2O = a primary alcohol + halide (distinction of 3 different substrate classes for haloalkane dehalogenases after profound statistical reaction rate analysis) [Damborsky 1997]; 1-haloalkane + H2O = a primary alcohol + halide (alpha/beta hydrolase with catalytic triad, i.e. nucleophile (Asp124)-histidine (H289)-acid (Asp260), during catalytic reaction) [Pries 1995, Krooshof 1998, Schindler 1999, Lau 2000]; 1-haloalkane + H2O = a primary alcohol + halide (GJ10, three-step reaction mechanism with covalent alkyl-enzyme ester intermediate) [Krooshof 1998]; 1-haloalkane + H2O = a primary alcohol + halide (GJ10, detailed reaction mechanism and energetics calculated from computational model) [Lau 2000]; 1-haloalkane + H2O = a primary alcohol + halide (3 features are important for catalytic performance: i. a catalytic triad, ii. anoxyanion hole, and iii. the halide-stabilizing residues, which are not conserved among different haloalkane dehalogenases, active site structure, Glu56 is involved, SN2 reaction mechanism, modeling, overview) [Bohac 2002]; 1-haloalkane + H2O = a primary alcohol + halide (hydrogen bond interactions between substrate and the environment are significantly different in aqueous solution and in the enzyme. Structure of the enzyme active site provides a more adequate interaction pattern for the reaction process) [Soriano 2005]
Natural substrates and products in Xanthobacter autotrophicus: 1,2-dichloroethane + H2O -> 2-chloroethanol + chloride [Schanstra 1996, Pries 1995, Silberstein 2007]; n-haloalkanes + H2O -> primary alcohols + halide (broad substrate range) [Pries 1995, Krooshof 1998]; n-haloalkanes + H2O -> primary alcohols + halide [Pikkemaat 1999]; 1-haloalkane + H2O -> a primary alcohol + halide (subfamily HLD-I, substrates small, terminally halogenated) [Chovancova 2007]
Substrates and products in Xanthobacter autotrophicus: 1,2-dibromoethane + H2O -> 2-bromoethanol + bromide (94% of the activity with 1,2-dichloroethane) [Keuning 1985]; 1,2-dichloroethane + H2O -> 2-chloroethanol + chloride (highest activity) [Keuning 1985]; 1,3-dichloropropane + H2O -> ? (80% of the activity with 1,2-dichloroethane) [Keuning 1985]; 1-bromopropane + H2O -> propanol + bromide (29% of the activity with 1,2-dichloroethane) [Keuning 1985]; 1-chlorobutane + H2O -> butanol + chloride (31% of the activity with 1,2-dichloroethane) [Keuning 1985]; 1-chloropropane + H2O -> propanol + chloride (51% of the activity with 1,2-dichloroethane) [Keuning 1985]; 1-iodopropane + H2O -> propanol + iodide (14% of the activity with 1,2-dichloroethane) [Keuning 1985]; 3-chloropropene + H2O -> propenol + chloride (45% of the activity with 1,2-dichloroethane) [Keuning 1985]; bromoethane + H2O -> ethanol + bromide (24% of the activity with 1,2-dichloroethane) [Keuning 1985]; chloroethane + H2O -> ethanol + chloride (24% of the activity with 1,2-dichloroethane) [Keuning 1985]; chloromethane + H2O -> methanol + chloride (28% of the activity with 1,2-dichloroethane) [Keuning 1985]; haloalkane + H2O -> alcohol + halide (n-halogenated C1 to C4 alkanes, including chlorinated, brominated and iodinated compounds) [Keuning 1985]; haloalkane + H2O -> alcohol + halide [Franken 1991, Verschueren 1993a, Verschueren 1993b, Verschueren 1993c, Rozeboom 1988, Schanstra 1996, Pries 1995, Krooshof 1998, Schindler 1999, Pikkemaat 1999]; 1,2-dichloroethane + H2O -> 2-chloroethanol + chloride [Verschueren 1993c, Krooshof 1998, Schindler 1999, Lau 2000, Kmunicek 2001, Nam 2004, Torz 2006, Murugan 2009, Mena-Benitez 2008]; haloalkane + H2O -> alcohol + halide (broad specificity) [Prince 1994]; 1,2-dibromoethane + H2O -> 2-bromoethanol + bromide [Schanstra 1996, Pries 1995, Krooshof 1998, Kmunicek 2001]; 1-chlorohexane + H2O -> hexanol + chloride [Schanstra 1996]; 1-chlorobutane + H2O -> butanol + chloride [Damborsky 1997, Schindler 1999]; haloalkane + H2O -> alcohol + halide (comparison of substrate specificities and classification) [Damborsky 1997, Damborsky 1999]; 1,3-dibromo-2-propanol + H2O -> 3-bromo-1,2-propandiol [Schindler 1999]; 2-bromoethanol + H2O -> ethanol + bromide [Schindler 1999, Kmunicek 2001]; 1,2-dibromopropane + H2O -> 2-bromopropan-1-ol + bromide [Kmunicek 2001]; 1,2-dichloropropane + H2O -> 2-chloropropan-1-ol + chloride [Kmunicek 2001]; 1-bromobutane + H2O -> n-butanol + bromide [Kmunicek 2001]
Substrates and products in Xanthobacter autotrophicus: 1-bromohexane + H2O -> n-hexanol + bromide [Kmunicek 2001]; 1-chlorobutane + H2O -> n-butanol + chloride [Kmunicek 2001, Bohac 2002]; 1-chlorohexane + H2O -> n-hexanol + chloride [Kmunicek 2001]; 2-bromoacetamide + H2O -> acetamide + bromide (poor substrate) [Kmunicek 2001]; 2-bromoacetonitrile + H2O -> acetonitrile + bromide [Kmunicek 2001]; 2-chloroacetamide + H2O -> acetamide + chloride (poor substrate) [Kmunicek 2001]; 2-chloroacetonitrile + H2O -> acetonitrile + chloride [Kmunicek 2001]; 2-chloroethanol + H2O -> ethanol + chloride (very poor substrate) [Kmunicek 2001]; dibromomethane + H2O -> bromomethanol + bromide [Kmunicek 2001]; dichloromethane + H2O -> chloromethanol + chloride (poor substrate) [Kmunicek 2001]; epibromohydrine + H2O -> ? [Kmunicek 2001]; epichlorohydrin + H2O -> ? (poor substrate) [Kmunicek 2001]; substrate specificity analysis, overview [Kmunicek 2001]; 1-haloalkane + H2O -> primary alcohol + halide [Bohac 2002]; 1,2-dibromoethane + H2O -> 2-bromoethanol + bromide (78% of the activity with 1,2-dichloroethane) [Torz 2006]; 1-bromo-2-chloroethane + H2O -> ? (76% of the activity with 1,2-dichloroethane) [Torz 2006]; 1-chloro-2-fluoroethane + H2O -> ? (no release of fluoride, 25% of the activity with 1,2-dichloroethane) [Torz 2006]; bromochloromethane + H2O -> ? (99% of the activity with 1,2-dichloroethane) [Torz 2006]; dibromomethane + H2O -> bromomethanol + bromide (71% of the activity with 1,2-dichloroethane) [Torz 2006]; 1-chlorobutane + H2O <=> butanol + chloride [Erable 2005a]; 1,2-dichloroethane + H2O -> 2-chloroethanol + chloride (analysis of dynamic and electrostatic effects) [Soriano 2005]; 1,2-dichloroethane + H2O -> ? (high activity) [Koudelakova 2011]; 1,3-dichloropropane + H2O -> ? (high activity) [Koudelakova 2011]; 1-chlorobutane + H2O -> 1-butanol + chloride [Koudelakova 2011]; 1-iodobutane + H2O -> 1-butanol + iodide [Koudelakova 2011]; substrate specificity, overview [Koudelakova 2011]; 1,2,3-trichloropropane + H2O -> ? (low activity) [Westerbeek 2012]; the enzyme catalyses the conversion of prochiral short-chain dihaloalkanes and a meso dihaloalkane, yielding enantioenriched haloalcohols, single enzyme tandem conversion of a prochiral or meso dihaloalkane to chiral haloalcohol and prochiral or meso diol, substrate specificity, overview. Poor activity with 1,3-dibromo-2-methylpropane, 1,3-dibromo-2-phenylpropane, and meso-2,3-dibromobutane [Westerbeek 2012]; development and evaluation of a high-throughput system to select active haloalkane dehalogenase variants from a large mutant library, enrichment of the active wild-type enzyme in contrast to the inactive variants is about 340fold [Fibinger 2015]
Substrates and products in Xanthobacter autotrophicus: 1,2-dichloroethane + H2O -> 2-chloro-1-ethanol + chloride [Kokkonen 2018]; 1,3-dibromopropane + H2O -> 3-bromopropanol + bromide [Daud 2019]
Inhibitors (-) in Xanthobacter autotrophicus: HgCl2 [Keuning 1985]; iodoacetamide [Keuning 1985]; NEM [Keuning 1985]; PCMB [Keuning 1985]; not inhibited by some substrate analogs, such as 1,1-dichloroethane [Prince 1994]; halide (GJ10 mutant H289Q blocked by bromide in intermediate state) [Pries 1995]; halide (product shows uncompetitive, pH-dependent inhibition pattern, maximal inhibition at optimal pH) [Schindler 1999]
KM in Xanthobacter autotrophicus: 1.1 mM for 1,2-Dichloroethane [Keuning 1985]; 0.001 mM for 1,2-Dichloroethane (GJ10, calculated from rate constants for four-steps reaction mechanism) [Schanstra 1996]; 0.008 mM for 1,2-Dichloroethane (GJ10, F172W mutant, calculated from rate constants for four-steps reaction mechanism) [Schanstra 1996]; 4.3 mM for 1,2-Dibromoethane (GJ10, calculated from rate constants for four-steps reaction mechanism) [Schanstra 1996]; 29 mM for 1,2-Dibromoethane (GJ10, F172W mutant, calculated from rate constants for four-steps reaction mechanism) [Schanstra 1996]; 4 mM for 1,2-Dibromoethane (GJ10) [Pries 1995]; 0.06 mM for 1,2-Dibromoethane (GJ10 mutant W175Y) [Krooshof 1998]; 0.53 mM for 1,2-Dichloroethane (GJ10) [Krooshof 1998]; 2.85 mM for 1,2-Dichloroethane (GJ10 mutant W175Y) [Krooshof 1998]; 5.6 mM for 1,2-Dibromoethane (GJ10, calculated from rate constants) [Krooshof 1998]; 10 mM for 1,2-Dibromoethane (GJ10, steady state experiments) [Krooshof 1998]; 59 mM for 1,2-Dibromoethane (GJ10mutant W175Y, calculated from rate constants) [Krooshof 1998]; 60 mM for 1,2-Dibromoethane (GJ10 mutant W175Y, steady state experiments) [Krooshof 1998]; kinetics and binding energy analysis, wild-type and mutant F172W [Kmunicek 2001]; 0.01 mM for 1,2-Dibromoethane [Kmunicek 2001]; 0.06 mM for 1-bromobutane [Kmunicek 2001]; 0.3 mM for 1-bromohexane [Kmunicek 2001]; 0.5 mM for 2-bromoacetonitrile [Kmunicek 2001]; 0.52 mM for 1,2-Dichloroethane [Kmunicek 2001]; 1.29 mM for 1,2-dibromopropane [Kmunicek 2001]; 1.41 mM for 1-Chlorohexane [Kmunicek 2001]; 2.19 mM for 1-Chlorobutane [Kmunicek 2001]; 2.19 mM for epibromohydrine [Kmunicek 2001]; 2.4 mM for Dibromomethane [Kmunicek 2001]; 6.31 mM for 2-chloroacetonitrile [Kmunicek 2001]; 11 mM for 2-bromoethanol [Kmunicek 2001]; 12.88 mM for 1,2-dichloropropane [Kmunicek 2001]; 19.95 mM for 2-bromoacetamide [Kmunicek 2001]; 47.9 mM for epichlorohydrin [Kmunicek 2001]; 100 mM for Dichloromethane [Kmunicek 2001]; 100 mM for 2-chloroacetamide [Kmunicek 2001]; 398 mM for 2-Chloroethanol [Kmunicek 2001]; 0.07 mM for 1-Chlorobutane (30°C, whole cells) [Erable 2005a]; substrate specificity and kinetics, overview [Westerbeek 2012]
kcat in Xanthobacter autotrophicus: GJ10, rate limiting step is hydrolysis of alkyl-enzyme intermediate [Schanstra 1996]; rate limiting reaction step is the release of halide [Pikkemaat 1999]
Specific activity in Xanthobacter autotrophicus: broad statistical overview over reaction rates of several substrates [Damborsky 1997]; profound kinetic calculations [Krooshof 1998]; calculation of activation energetics for haloalkane hydrolysis [Lau 2000]; 0.08 µmol/min/mg (30°C, whole cells) [Erable 2005a]
Function in Xanthobacter autotrophicus: evolution (comparison and classification of the substrate specificities of nine members of the HLD family, functional classification compared with one derived on the basis of the enzymes' evolutionary relationships, overview) [Koudelakova 2011]; evolution (the enzyme belongs to the alpha/beta hydrolase fold family) [Fibinger 2015]; the enzyme has a core domain bearing the catalytic triad of Asp-His-Asp/Glu and a variable, mostly helical cap domain, which provides essential residues to stabilize the transition state, bind substrates and products and determine the selectivity. The essential residues D124 (nucleophile) and H289 (base) are involved in the catalytic mechanism of DhlA [Fibinger 2015]; physiological function (haloalkane dehalogenases can degrade toxic pollutants by cleaving the carbon-halogen bond of halogenated aliphatic compounds) [Fibinger 2015]; evolution (the enzyme belongs to the alpha/beta-hydrolase superfamily, subgroup I of HLDs) [Nagata 2015]; physiological function (the enzyme is involved in 1,2-dichloroethane degradation) [Nagata 2015]
Variants in Xanthobacter autotrophicus: F172W (mutant with 10fold higher KM for 1-chlorohexane and 2fold higher KM for 1,2-dibromoethane, increased bromide release but velocity of hydrolysis of alkyl-enzyme bond remains unchanged) [Schanstra 1996]; F172Y (mutant with 5fold higher KM for 1-chlorohexane) [Schanstra 1996]; GJ10, several mutants of F172, tested for substrate binding [Schanstra 1996]; H289Q (GJ10, mutant with 660fold reduced activity with substrate 1,2-dibromoethane) [Pries 1995]; W175Y [Krooshof 1998]; W175F (mutant with no inhibition through halide product) [Schindler 1999]; W175Y (mutant with no inhibition through halide product) [Schindler 1999]; F294A (mutant with modified kinetic mechanism for halide binding) [Pikkemaat 1999]; T197A (mutant with modified kinetic mechanism for halide binding) [Pikkemaat 1999]; F172W (steady state kinetics of the mutant compared to the wild-type enzyme) [Kmunicek 2001]; D124A (site-directed mutagenesis, inactive mutant) [Fibinger 2015]; D124A/H289A (site-directed mutagenesis, inactive mutant) [Fibinger 2015]; H289A (site-directed mutagenesis, inactive mutant) [Fibinger 2015]; development and evaluation of a high-throughput system to select active haloalkane dehalogenase variants from a large mutant library, enrichment of the active wild-type enzyme in contrast to the inactive variants is about 340fold. Three saturation libraries, with a size of more than 106 cells, based on inactive variants of the haloalkane dehalogenases DhlA are successfully screened to retrieve active enzymes [Fibinger 2015]; engineered enzyme variants are constructed for in vivo evolution for activity toward 1-chlorohexane, more activity toward 1,6-dichlorohexane than DhlA wild-type, and increased activity toward 1,2-dibromoethane/1-bromobutane the wild-type [Nagata 2015]; F172W (the conformational change of the mutant enzyme is faster than that of the wild-type enzyme. The open conformation is more common than the closed one. The closed conformation also displays a larger distance between the two helices than what is observed in the wild-type simulations) [Kokkonen 2018]
Subunits in Xanthobacter autotrophicus: monomer (1 * 36000, SDS-PAGE) [Keuning 1985]; enzyme-ligand-structure of wild-type and mutant enzymes, overview [Kmunicek 2001]; primary halide-stabilizing residues are Trp125 and Trp175, secondary halide-stabilizing residues are Phe172, Pro223, and Val226 [Bohac 2002]; structure modeling of the enzyme-substrate-complex on the basis of X-ray diffraction data at 2.4 A resolution, overview [Nam 2004]
Molecular weight in Xanthobacter autotrophicus: 31000 Da (gel filtration) [Keuning 1985]; 36000 Da (1 * 36000, SDS-PAGE) [Keuning 1985]
pH optimum in Xanthobacter autotrophicus: 8.2 [Keuning 1985, Verschueren 1993b, Lau 2000]; 8.6 (assay at) [Koudelakova 2011]; 8.2 (assay at) [Westerbeek 2012]
Temperature optimum in Xanthobacter autotrophicus: 37 °C [Keuning 1985]; 37 °C (assay at) [Koudelakova 2011]; 30 °C (assay at) [Westerbeek 2012]
Thermal stability in Xanthobacter autotrophicus: 50 °C (inactivation above 50°C) [Keuning 1985]; 43.97 °C (native enzyme) [Daud 2019]; 83.73 °C (mini protein, designed via computer modeling and analysis that mimicks the main function of haloalkane dehalogenase) [Daud 2019]
Storage in Xanthobacter autotrophicus: 4°C, 50 mM Tris-sulfate buffer, pH 7.5, 1 mM EDTA, 1 mM beta-mercaptoethanol, less than 20% loss of activity after several weeks [Keuning 1985]
Crystal structure in Xanthobacter autotrophicus: X-ray structures at pH 6.2 and pH 8.2 and implications for the reaction mechanism [Verschueren 1993b]; GJ10, X-ray structure of F172W mutant [Schanstra 1996]; GJ10, X-ray structure at pH 6.2 and pH 5.0 at room temperature of wild-type and mutant W175Y [Krooshof 1998]; X-ray structure with bound bromide of wild-type and mutant enzymes [Pikkemaat 1999]; comparison of crystal structures of haloalkane dehalogenases by homology models [Damborsky 1999]; enzyme-substrate-complex: molecular dynamics simulation and structure modeling on the basis of X-ray diffraction data at 2.4 A resolution, overview [Nam 2004]; crystal structure determination and analysis, PDB ID 1CIJ [Nagata 2015]
Cloning in Xanthobacter autotrophicus: GJ10 mutant H289Q, expression in Escherichia coli [Pries 1995]; multiple alignment of protein sequences of cloned haloalkane dehalogenases [Damborsky 1999]; expressed in leaves of Nicotiana tabacum line Xanthi [Mena-Benitez 2008]; gene dhlA, phylogenetic analysis [Koudelakova 2011]; recombinant expression as N-terminally His-tagged enzyme in Escherichia coli TOP10 [Westerbeek 2012]; gene dhlA, expression of a saturation mutagenesis library in Escherichia coli strain BL21(DE3) [Fibinger 2015]; phylogenetic analysis and tree [Nagata 2015]; expression in Escherichia coli BL21 (DE3) [Daud 2019]
Purification in Xanthobacter autotrophicus: GJ10 [Keuning 1985, Schanstra 1996, Krooshof 1998]; GJ10 mutant H289Q [Pries 1995]; recombinant N-terminally His-tagged enzyme from Escherichia coli TOP10 by nickel affinity chromatography [Westerbeek 2012]; five mini proteins are designed via computer modeling and analysis that mimick the main function of haloalkane dehalogenase. A mini protein with 86 amino acids is chosen for His-tag purification [Daud 2019]
Application in Xanthobacter autotrophicus: degradation (simple route of detoxification) [Keuning 1985]; agriculture (biocatalyzation and bioremediation of haloalkanes) [Damborsky 1999]; biotechnology (hydrolytic dehalogenation of 1-chlorobutane in a non-conventional gas phase system under a controlled water thermodynamic activity and in aqueous phase. Maximal transformation capacity of 1.4 g of 1-chlorobutane per day with 1 g of Xanthobacter autotrophicus lyophilized cells. Comparison of Rhodococcus erythropolis and Xanthobacter autotrophicus) [Erable 2005a]; environmental protection (because the halogenated substrates are often environmentally toxic industrial byproducts, the enzyme has been suggested to be an useful catalyst for biodegradation and bioremediation) [Silberstein 2007]; synthesis (haloalkane dehalogenases can be used for the production of highly enantioenriched haloalcohols) [Westerbeek 2012]; industry (a stable mini protein is successfully designed and may be used as bioreceptors in the haloalkane sensor that is suitable for industrial application) [Daud 2019]
Names used in Xanthobacter autotrophicus: DhlA [Kmunicek 2001, Bohac 2002, Silberstein 2007, Mena-Benitez 2008, Koudelakova 2011, Westerbeek 2012, Fibinger 2015, Nagata 2015, Kokkonen 2018]; haloalkane dehalogenase [Silberstein 2007, Chovancova 2007]; DhlA (phylogenetic analysis, subfamily HLD-I) [Chovancova 2007]; HLD [Koudelakova 2011, Fibinger 2015, Nagata 2015]

Protein in Rhodococcus rhodochrous: NCIMB 13064 [Damborsky 1999]; enzyme DhaA [Bosma 2003]; studied in [Dravis 2001, Jesenska 2009, Westerbeek 2012]; dhaA (P0A3G2) (NCIMB 13064) [Stsiapanava 2008]; gene dhaA [Koudelakova 2011, van Leeuwen 2012, Koudelakova 2013]; dhaA (P0A3G2) (gene dhaA) [Fibinger 2015, Nagata 2015]; dhaA (P0A3G2) [Ang 2018, Wang 2019, Zheng 2019, Zhao 2017, Marques 2017]
Reaction and mechanism in Rhodococcus rhodochrous: 1-haloalkane + H2O = a primary alcohol + halide (acts on a wide range of 1-haloalkanes, haloalcohols, haloalkenes and some haloaromatic compounds) [Dravis 2001]
Natural substrates and products in Rhodococcus rhodochrous: 1,2,3-trichloropropane + H2O -> (RS)-2,3-dichloropropan-1-ol + chloride [van Leeuwen 2012]
Substrates and products in Rhodococcus rhodochrous: haloalkane + H2O -> alcohol + halide (comparison of substrate specificities and classification) [Damborsky 1999]; 1,2,3-tribromopropane + H2O -> 2,3-dibromo-1-propanol + bromide [Bosma 2003]; 1,2,3-trichloropropane + H2O -> 2,3-dichloro-1-propanol + chloride (low activity) [Bosma 2003]; 1,2-dibromoethane + H2O -> 2-bromo-1-ethanol + bromide [Bosma 2003]; 1,2-dibromopropane + H2O -> 2-bromo-1-propanol + bromide [Bosma 2003]; 1,2-dichloropropane + H2O -> 2-chloro-1-propanol + chloride [Bosma 2003]; 1,3-dibromopropane + H2O -> 3-bromo-1-propanol + bromide (best substrate, the release of product 3-bromo-1-propanol is the rate limiting step) [Bosma 2003]; 1,3-dichloropropane + H2O -> 3-chloro-1-propanol + chloride [Bosma 2003]; 1-bromopropane + H2O -> propanol + bromide [Bosma 2003]; 1-chloropropane + H2O -> propanol + chloride [Bosma 2003]; 2-bromoethanol + H2O -> ethanol + bromide (low activity) [Bosma 2003]; 3-bromo-1-propanol + H2O -> ethanol + bromide [Bosma 2003]; 1,2,3-trichloropropane + H2O -> 2,3-dichloropropan-1-ol + chloride (substrate, but not the product, adsorbs with high affinity onto the polyethylenimine impregnated gamma-alumina support used for enzyme immobilization) [Dravis 2001]; 1,2,3-trichloropropane + H2O => 2,3-dichlorpropane-1-ol + chloride [Stsiapanava 2008]; 1-chlorobutane + H2O -> 1-butanol + chloride [Koudelakova 2011]; 1-iodobutane + H2O -> 1-butanol + iodide [Koudelakova 2011]; substrate specificity, overview [Koudelakova 2011]; 1,2,3-trichloropropane + H2O -> (RS)-2,3-dichloropropan-1-ol + chloride (structural model of DhaA31 with TCP docked in the active site, comparison with DhaA31 mutant enzyme docking models, overview. The pentad is made up of an Asp-His-Asp catalytic triad and a Trp-Trp or Trp-Asn diad for halide binding. An aspartate residue acts as the nucleophile to displace a halide ion from the substrate. By hydrolysis of the resulting covalent alkyl-enzyme intermediate, alcohol is released) [van Leeuwen 2012]; 1,2,3-tribromopropane + H2O -> ? [Westerbeek 2012]; 1,2,3-trichloropropane + H2O -> ? (substrate of DhaA31, a mutant of DhaA with enhanced catalytic activity for 1,2,3-trichloropropane) [Westerbeek 2012]; the enzyme catalyses the conversion of prochiral short-chain dihaloalkanes and a meso dihaloalkane, yielding enantioenriched haloalcohols, single enzyme tandem conversion of a prochiral or meso dihaloalkane to chiral haloalcohol and prochiral or meso diol, substrate specificity, overview [Westerbeek 2012]
Substrates and products in Rhodococcus rhodochrous: development and evaluation of a high-throughput system to select active haloalkane dehalogenase variants from a large mutant library, enrichment of the active wild-type enzyme in contrast to the inactive variants is about 340fold [Fibinger 2015]; 1,2,3-trichloropropane + H2O -> ? [Ang 2018]; 1,2-dibromoethane + H2O -> 2-bromoethanol + bromide [Ang 2018]; bis(2-chloroethyl) ether + H2O -> ? [Zhao 2017]; 1,2,3-trichloropropane + H2O -> 2,3-dichloropropan-1-ol + chloride (1,2,3-trichloropropane is a persistent anthropogenic toxic pollutant that can be converted to the less toxic 2,3-dichloropropan-1-ol) [Marques 2017]
Metals and ions in Rhodococcus rhodochrous: Zn2+ (contains zinc) [Ang 2018]
KM in Rhodococcus rhodochrous: steady-state and pre-steady-state kintic analysis, kinetic mechanism of dehalogenation [Bosma 2003]; 0.005 mM for 1,3-dibromopropane (pH 9.4, 30°C) [Bosma 2003]; 0.3 mM for 1,2,3-tribromopropane (pH 9.4, 30°C) [Bosma 2003]; 0.6 mM for 1-Bromopropane (pH 9.4, 30°C) [Bosma 2003]; 0.63 mM for 1,3-Dichloropropane (pH 9.4, 30°C) [Bosma 2003]; 1 mM for 1,2-dibromopropane (pH 9.4, 30°C) [Bosma 2003]; 1 mM for 1-Chloropropane (pH 9.4, 30°C) [Bosma 2003]; 2.2 mM for 1,2,3-trichloropropane (pH 9.4, 30°C) [Bosma 2003]; 3.3 mM for 3-bromo-1-propanol (pH 9.4, 30°C) [Bosma 2003]; 4 mM for 1,2-Dibromoethane (pH 9.4, 30°C) [Bosma 2003]; 11 mM for 2-bromoethanol (above, pH 9.4, 30°C) [Bosma 2003]; steady-state kinetics with substrate1,2,3-trichloropropane, wild-type and mutant enzymes, overview [van Leeuwen 2012]; substrate specificity and kinetics, overview [Westerbeek 2012]; 2.7 mM for bis(2-chloroethyl) ether (37°C, pH 8.2, wild-type enzyme) [Zhao 2017]; 4.9 mM for bis(2-chloroethyl) ether (37°C, pH 8.2, enzyme mono-PEGylated with the thiosuccinimido butylamine linker) [Zhao 2017]; 6.9 mM for bis(2-chloroethyl) ether (37°C, pH 8.2, enzyme multi-PEGylated with the thiosuccinimido butylamine linker) [Zhao 2017]
kcat in Rhodococcus rhodochrous: rates of reaction steps [Bosma 2003]; 0.08 s-1 for 1,2,3-trichloropropane (pH 9.4, 30°C) [Bosma 2003]; 0.48 s-1 for 1-Chloropropane (pH 9.4, 30°C) [Bosma 2003]; 1.3 s-1 for 1,3-Dichloropropane (pH 9.4, 30°C) [Bosma 2003]; 2.3 s-1 for 1,2-dibromopropane (pH 9.4, 30°C) [Bosma 2003]; 2.7 s-1 for 1,3-dibromopropane (pH 9.4, 30°C) [Bosma 2003]; 2.7 s-1 for 1-Bromopropane (pH 9.4, 30°C) [Bosma 2003]; 3 s-1 for 2-bromoethanol (above, pH 9.4, 30°C) [Bosma 2003]; 3 s-1 for 3-bromo-1-propanol (pH 9.4, 30°C) [Bosma 2003]; 3.6 s-1 for 1,2,3-tribromopropane (pH 9.4, 30°C) [Bosma 2003]; 14.3 s-1 for 1,2-Dibromoethane (pH 9.4, 30°C) [Bosma 2003]; 0.05 s-1 for bis(2-chloroethyl) ether (37°C, pH 8.2, enzyme multi-PEGylated with the thiosuccinimido butylamine linker) [Zhao 2017]; 0.08 s-1 for bis(2-chloroethyl) ether (37°C, pH 8.2, enzyme mono-PEGylated with the thiosuccinimido butylamine linker) [Zhao 2017]; 0.11 s-1 for bis(2-chloroethyl) ether (37°C, pH 8.2, wild-type enzyme) [Zhao 2017]
kcat/KM in Rhodococcus rhodochrous: 0.007 mM-1 s-1 for bis(2-chloroethyl) ether (37°C, pH 8.2, enzyme multi-PEGylated with the thiosuccinimido butylamine linker) [Zhao 2017]; 0.016 mM-1 s-1 for bis(2-chloroethyl) ether (37°C, pH 8.2, enzyme mono-PEGylated with the thiosuccinimido butylamine linker) [Zhao 2017]; 0.04 mM-1 s-1 for bis(2-chloroethyl) ether (37°C, pH 8.2, wild-type enzyme) [Zhao 2017]
Function in Rhodococcus rhodochrous: evolution (comparison and classification of the substrate specificities of nine members of the HLD family, functional classification compared with one derived on the basis of the enzymes' evolutionary relationships, overview) [Koudelakova 2011]; evolution (the haloalkane dehalogenases form a subclass of enzymes in the alpha/beta-hydrolase fold superfamily) [van Leeuwen 2012]; malfunction (DhaA31 is a mutant of DhaA with enhanced catalytic activity for 1,2,3-trichloropropane) [Westerbeek 2012]; evolution (the enzyme belongs to the alpha/beta hydrolase fold family) [Fibinger 2015]; the enzyme has a core domain bearing the catalytic triad of Asp-His-Asp/Glu and a variable, mostly helical cap domain, which provides essential residues to stabilize the transition state, bind substrates and products and determine the selectivity. The essential residues D106 (nucleophile) and H272 (base) are involved in the catalytic mechanism of DhaA [Fibinger 2015]; physiological function (haloalkane dehalogenases can degrade toxic pollutants by cleaving the carbon-halogen bond of halogenated aliphatic compounds) [Fibinger 2015]; evolution (the enzyme belongs to the alpha/beta-hydrolase superfamily, subgroup II of HLDs) [Nagata 2015]; physiological function (the enzyme is involved in 1-haloalkanes degradation) [Nagata 2015]; evolution (the enzyme belongs to the alpha/beta-hydrolase superfamily) [Koudelakova 2013]

References:
[Keuning 1985] Keuning, S.; Janssen, D.B.; Witholt, B. Purification and characterization of hydrolytic haloalkane dehalogenase from Xanthobacter autotrophicus GJ10 (1985), J. Bacteriol., 163, 635-639.
[Franken 1991] Franken, S.M.; Rozeboom, H.J.; Kalk, K.H.; Dijkstra, B.W. Crystal structure of haloalkane dehalogenase: an enzyme to detoxify halogenated alkanes (1991), EMBO J., 10, 1297-1302.
[Verschueren 1993a] Verschueren, K.H.G.; Franken, S.M.; Rozeboom, H.J.; Kalk, K.H.; Dijkstra, B.W. Non-covalent binding of the heavy atom compound [Au(CN)2]- at the halide binding site of haloalkane dehalogenase from Xanthobacter autotrophicus GJ10 (1993), FEBS Lett., 323, 267-270.
[Verschueren 1993b] Verschueren, K.H.G.; Franken, S.M.; Rozeboom, H.J.; Kalk, K.H.; Dijkstra, B.W. Refined X-ray structures of haloalkane dehalogenase at pH 6.2 and pH 8.2 and implications for the reaction mechanism (1993), J. Mol. Biol., 232, 856-872.
[Verschueren 1993c] Verschueren, K.H.G.; Seljee, F.; Rozeboom, H.J.; Kalk, K.H.; Dijkstra, B.W. Crystallographic analysis of the catalytic mechanism of haloalkane dehalogenase (1993), Nature, 363, 693-698.
[Prince 1994] Prince, R.C. Haloalkane dehalogenase caught in the act (1994), Trends Biochem. Sci., 19, 3-4.
[Rozeboom 1988] Rozeboom, H.J.; Kingma, J.; Janssen, D.B.; Dijkstra, B.W. Crystallization of haloalkane dehalogenase from Xanthobacter autotrophicus GJ10 (1988), J. Mol. Biol., 200, 611-612.
[Schanstra 1996] Schanstra, J.P.; Ridder, I.S.; Heimeriks, G.J.; Rink, R.; Poelarends, G.J.; Kalk, K.H.; Dijkstra, B.W.; Janssen, D.B. Kinetic characterization and X-ray structure of a mutant of haloalkane dehalogenase with higher catalytic activity and modified substrate range (1996), Biochemistry, 35, 13185-13195.
[Damborsky 1997] Damborsky, J.; Nyandoroh, M.G.; Nemec, M.; Holoubek, I.; Bull, A.T.; Hardman, D.J. Some biochemical properties and the classification of a range of bacterial haloalkane dehalogenases (1997), Biotechnol. Appl. Biochem., 26, 19-25.
[Pries 1995] Pries, F.; Kingma, J.; Krooshof, G.H.; Jeronimus-Stratingh, C.M.; Bruins, A.; Janssen, D.B. Histidine 289 is essential for hydrolysis of the alkyl-enzyme intermediate of haloalkane dehalogenase (1995), J. Biol. Chem., 270, 10405-10411.
[Krooshof 1998] Krooshof, G.H.; Ridder, I.S.; Tepper, A.W.J.; Vos, G.J.; Rozeboom, H.J.; Kalk, K.H.; Dijkstra, B.W.; Janssen, D.B. Kinetic analysis and X-ray structure of haloalkane dehalogenase with a modified halide-binding site (1998), Biochemistry, 37, 15013-15023.
[Schindler 1999] Schindler, J.F.; Naranjo, P.A.; Honaberger, D.A.; Chang, C.H.; Brainard, J.R.; Vanderberg, L.A.; Unkefer, C.J. Haloalkane dehalogenases: steady-state kinetics and halide inhibition (1999), Biochemistry, 38, 5772-5778.
[Pikkemaat 1999] Pikkemaat, M.G.; Ridder, I.S.; Rozeboom, H.J.; Klak, K.H.; Dijkstra, B.W.; Janssen, D.B. Crystallographic and kinetic evidence o a collison complex formed during halide import in haloalkane dehalogenase (1999), Biochemistry, 38, 12052-12061.
[Damborsky 1999] Damborsky, J.; Koca, J. Analysis of the reaction mechnism and substrate specificity of haloalkane dehalogenases by sequential and structural comparisons (1999), Protein Eng., 12, 989-998.
[Lau 2000] Lau, E.Y.; Kahn, K.; Bash, P.A.; Bruice, T.C. The importance of reactant positioning in enzyme catalysis: a hybrid quantum mechanics /molecular mechanics study of a haloalkane dehalogenase (2000), Proc. Natl. Acad. Sci. USA, 97, 9937-9942.
[Kmunicek 2001] Kmunicek, J.; Luengo, S.; Gago, F.; Ortiz, A.R.; Wade, R.C.; Damborsky, J. Comparative binding energy analysis of the substrate specificity of haloalkane dehalogenase from Xanthobacter autotrophicus GJ10 (2001), Biochemistry, 40, 8905-8917.
[Bohac 2002] Bohac, M.; Nagata, Y.; Prokop, M.; Monincova, M.; Tsuda, M.; Koca, J.; Damborsky, J. Halide-stabilizing residues of haloalkane dehalogenases studied by quantum mechanic calculations and site-directed mutagenesis (2002), Biochemistry, 41, 14272-14280.
[Bosma 2003] Bosma, T.; Pikkemaat, M.G.; Kingma, J.; Dijk, J.; Janssen, D.B. Steady-state and pre-steady-state kinetic analysis of halopropane conversion by a Rhodococcus haloalkane dehalogenase (2003), Biochemistry, 42, 8047-8053.
[Dravis 2001] Dravis, B.C.; Swanson, P.E.; Russell, A.J. Haloalkane hydrolysis with an immobilized haloalkane dehalogenase (2001), Biotechnol. Bioeng., 75, 416-423.
[Nam 2004] Nam, K.; Prat-Resina, X.; Garcia-Viloca, M.; Devi-Kesavan, L.S.; Gao, J. Dynamics of an enzymatic substitution reaction in haloalkane dehalogenase (2004), J. Am. Chem. Soc., 126, 1369-1376.
[Torz 2006] Torz, M.; Wietzes, P.; Beschkov, V.; Janssen, D.B. Metabolism of mono- and dihalogenated C1 and C2 compounds by Xanthobacter autotrophicus growing on 1,2-dichloroethane (2006), Biodegradation, 18, 145-157.
[Erable 2005a] Erable, B.; Goubet, I.; Lamare, S.; Seltana, A.; Legoy, M.D.; Maugard, T. Nonconventional hydrolytic dehalogenation of 1-chlorobutane by dehydrated bacteria in a continuous solid-gas biofilter (2005), Biotechnol. Bioeng., 91, 304-313.
[Soriano 2005] Soriano, A.; Silla, E.; Tunon, I.; Ruiz-Lopez, M.F. Dynamic and electrostatic effects in enzymatic processes. An analysis of the nucleophilic substitution reaction in haloalkane dehalogenase (2005), J. Am. Chem. Soc., 127, 1946-1957.
[Silberstein 2007] Silberstein, M.; Damborsky, J.; Vajda, S. Exploring the binding sites of the haloalkane dehalogenase DhlA from Xanthobacter autotrophicus GJ10 (2007), Biochemistry, 46, 9239-9249.
[Chovancova 2007] Chovancova, E.; Kosinski, J.; Bujnicki, J.M.; Damborsky, J. Phylogenetic analysis of haloalkane dehalogenases (2007), Proteins, 67, 305-316.
[Stsiapanava 2008] Stsiapanava, A.; Koudelakova, T.; Lapkouski, M.; Pavlova, M.; Damborsky, J.; Smatanova, I.K. Crystals of DhaA mutants from Rhodococcus rhodochrous NCIMB 13064 diffracted to ultrahigh resolution: crystallization and preliminary diffraction analysis (2008), Acta Crystallogr. Sect. F, 64, 137-140.
[Jesenska 2009] Jesenska, A.; Sykora, J.; Olzynska, A.; Brezovsky, J.; Zdrahal, Z.; Damborsky, J.; Hof, M. Nanosecond time-dependent Stokes shift at the tunnel mouth of haloalkane dehalogenases (2009), J. Am. Chem. Soc., 131, 494-501.
[Murugan 2009] Murugan, N.A.; Agren, H. 1,2-dichloroethane in haloalkane dehalogenase protein and in water solvent: a case study of confinement effect on structural and dynamical properties (2009), J. Phys. Chem. B, 113, 3257-3263.
[Mena-Benitez 2008] Mena-Benitez, G.L.; Gandia-Herrero, F.; Graham, S.; Larson, T.R.; McQueen-Mason, S.J.; French, C.E.; Rylott, E.L.; Bruce, N.C. Engineering a catabolic pathway in plants for the degradation of 1,2-dichloroethane (2008), Plant Physiol., 147, 1192-1198.
[Koudelakova 2011] Koudelakova, T.; Chovancova, E.; Brezovsky, J.; Monincova, M.; Fortova, A.; Jarkovsky, J.; Damborsky, J. Substrate specificity of haloalkane dehalogenases (2011), Biochem. J., 435, 345-354.
[van Leeuwen 2012] van Leeuwen, J.G.; Wijma, H.J.; Floor, R.J.; van der Laan, J.M.; Janssen, D.B. Directed evolution strategies for enantiocomplementary haloalkane dehalogenases: from chemical waste to enantiopure building blocks (2012), ChemBioChem, 13, 137-148.
[Westerbeek 2012] Westerbeek, A.; van Leeuwen, J.; Szymanski, W.; Feringa, B.; Janssen, D. Haloalkane dehalogenase catalysed desymmetrisation and tandem kinetic resolution for the preparation of chiral haloalcohols (2012), Tetrahedron, 68, 7645-7650.
[Fibinger 2015] Fibinger, M.P.; Davids, T.; Boettcher, D.; Bornscheuer, U.T. A selection assay for haloalkane dehalogenase activity based on toxic substrates (2015), Appl. Microbiol. Biotechnol., 99, 8955-8962.
[Nagata 2015] Nagata, Y.; Ohtsubo, Y.; Tsuda, M. Properties and biotechnological applications of natural and engineered haloalkane dehalogenases (2015), Appl. Microbiol. Biotechnol., 99, 9865-9881.
[Koudelakova 2013] Koudelakova, T.; Bidmanova, S.; Dvorak, P.; Pavelka, A.; Chaloupkova, R.; Prokop, Z.; Damborsky, J. Haloalkane dehalogenases: biotechnological applications (2013), Biotechnol. J., 8, 32-45.
[Ang 2018] Ang, T.F.; Salleh, A.B.; Normi, Y.M.; Leow, T.C. In silico design of potentially functional artificial metallo-haloalkane dehalogenase containing catalytic zinc (2018), 3 Biotech, 8, 314 .
[Wang 2019] Wang, F.; Song, T.; Jiang, H.; Pei, C.; Huang, Q.; Xi, H. Bacillus subtilis spore surface display of haloalkane dehalogenase DhaA (2019), Curr. Microbiol., 76, 1161-1167 .
[Zheng 2019] Zheng, H.; Yu, W.L.; Guo, X.; Zhao, Y.Z.; Cui, Y.; Hu, T.; Zhong, J.Y. An effective immobilized haloalkane dehalogenase DhaA from Rhodococcus rhodochrous by adsorption, crosslink and PEGylation on meso-cellular foam (2019), Int. J. Biol. Macromol., 125, 1016-1023 .
[Kokkonen 2018] Kokkonen, P.; Bednar, D.; Dockalova, V.; Prokop, Z.; Damborsky, J. Conformational changes allow processing of bulky substrates by a haloalkane dehalogenase with a small and buried active site (2018), J. Biol. Chem., 293, 11505-11512 .
[Zhao 2017] Zhao, Y.Z.; Yu, W.L.; Zheng, H.; Guo, X.; Guo, N.; Hu, T.; Zhong, J.Y. PEGylation with the thiosuccinimido butylamine linker significantly increases the stability of haloalkane dehalogenase DhaA (2017), J. Biotechnol., 254, 25-33 .
[Marques 2017] Marques, S.M.; Dunajova, Z.; Prokop, Z.; Chaloupkova, R.; Brezovsky, J.; Damborsky, J. Catalytic cycle of haloalkane dehalogenases toward unnatural substrates explored by computational modeling (2017), J. Chem. Inf. Model., 57, 1970-1989 .
[Daud 2019] Daud, N.H.; Leow, T.C.; Oslan, S.N.; Salleh, A.B. A Novel mini protein design of haloalkane dehalogenase (2019), Mol. Biotechnol., 61, 477-488 .